Ketoconazole
Macaca fascicularis, Comparative Toxicogenomics Database, MeSH D007654

Effects on cell and tissue processes:
- Ketoconazole results in decreased progesterone biosynthetic process, in Blood (PMID 31474739)
- Ketoconazole affects steroid biosynthetic process, in Blood (PMID 31474739)
- [Ketoconazole affects steroid biosynthetic process] which results in decreased abundance of 17-alpha-Hydroxyprogesterone, in Blood (PMID 31474739)
- [Ketoconazole affects steroid biosynthetic process] which results in decreased abundance of Aldosterone, in Blood (PMID 31474739)
- [Ketoconazole affects steroid biosynthetic process] which results in decreased abundance of Hydrocortisone, in Blood (PMID 31474739)
- [Ketoconazole affects steroid biosynthetic process] which results in decreased abundance of Progesterone, in Blood (PMID 31474739)
- [Ketoconazole affects steroid biosynthetic process] which results in increased abundance of Corticosterone, in Blood (PMID 31474739)
- [Ketoconazole affects steroid biosynthetic process] which results in increased abundance of Desoxycorticosterone, in Blood (PMID 31474739)
- [Ketoconazole affects steroid biosynthetic process] which results in increased abundance of Pregnenolone, in Blood (PMID 31474739)
